Regulon: HIR2 regulon
Species: Saccharomyces cerevisiae S288C
Database: Gene Ontology annotations (SGD)
Regulator gene: S000005564, Hir2p

Repressed targets (2):
- HTB1 (S000002632), histone H2B: target of negative regulation of transcription by RNA polymerase II, direct assay, PMID 9001207
- HTA1 (S000002633), histone H2A: target of negative regulation of transcription by RNA polymerase II, direct assay, PMID 9001207
